A human disease entry

Genes:
  CEP55 (centrosomal protein 55)

This disease is Multinucleated neurons, anhydramnios, renal dysplasia, cerebellar hypoplasia, and hydranencephaly.
KEGG disease H01937
Also called: Hydranencephaly with renal aplasia-dysplasia
Category: Congenital malformation

Multinucleated neurons, anhydramnios, renal dysplasia, cerebellar hypoplasia, and hydranencephaly (MARCH) is an autosomal-recessive lethal fetal ciliopathy caused by loss-of-function mutations in CEP55. Hydranencephaly is a congenital anomaly leading to replacement of the cerebral hemispheres with a fluid-filled cyst.

Classification:
  Human diseases in ICD-11 classification > 20 Developmental anomalies > Multiple developmental anomalies or syndromes > LD20  Syndromes with central nervous system anomalies as a major feature

Cross-references:
  ICD-11: LD20.Y
  MeSH: C565507
  OMIM: 236500

References:
  Frosk P et al. A truncating mutation in CEP55 is the likely cause of MARCH, a novel syndrome affecting neuronal mitosis. J Med Genet 54:490-501 (2017) doi:10.1136/jmedgenet-2016-104296
  Bondeson ML et al. A nonsense mutation in CEP55 defines a new locus for a Meckel-like syndrome, an autosomal recessive lethal fetal ciliopathy. Clin Genet 92:510-516 (2017) doi:10.1111/cge.13012
